NOP58: innate immunity interactions
Curated in InnateDB. Organism: Homo sapiens.

EEB physically associates with NOP58 (physical association). anti bait coimmunoprecipitation, epithelial cell, prostate gland, PMID 24457600
RNF2 (RING1B) physically associates with NOP58 (physical association). anti bait coimmunoprecipitation, epithelial cell, prostate gland, PMID 24457600